NFKB inducing kinase: a key regulator in the immune system and in cancer
NF-κB inducing kinase: a key regulator in the immune system and in cancer. Yee Mon Thu, et al. Cytokine Growth Factor Rev. ;21(4):213-226. PMC2939163, F1

Figure 1A. At a basal level, NIK undergoes constant proteosomal degradation, executed by four E3 uibiquitin ligases, cIAP1/2 and TRAF2/3. Under such conditions, minimal signaling emanates from NIK. B. Upon ligand stimulation (for example, LTβR or CD40), there are two possible processes for activation of the non-canonical pathway: 1) E3 ubiquitin ligases such as TRAF2 and 3 are degraded, leading to stabilization of NIK; 2) when the receptor is activated, it competes for TRAF2/3, thus disassembling the degradative complex from NIK. As a result, NIK becomes stabilized to perform downstream functions, including stimulation of p100 proteolysis. When NIK is stabilized by inducers of the non-canonical NF-κB pathway, amplification of the canonical NF-κB pathway can occur, even though NIK is not required for this pathway.

Text mining of the figure suggests these Homo sapiens genes: IL1B, IRF6, TNF, TNFSF14, TNFSF13B, CD40LG, TNFSF12, TRAF2, TANK, BIRC2, MAP3K14, MAP4K4, BIRC3, CHUK, IKBKB, IKBKG, RELA, SYT1, GORASP1, WNK1, CD40, ARHGEF7, ASCC1, H3P40, RELB, FKBP4, GTF2H4, NFKB2, PMPCB, PSIP1, H3P42, CUX1, OAS3, PMEL, SART3, TPX2, SND1, ASCC2
